MNXR192504: reaction in the MetaNetX namespace

Reaction: 2 nitric oxide (MNXM1107902) + 2 e(-) (MNXM861) = nitrous oxide (MNXM738430) + H2O (WATER)
Not balanced or not checked.
Compounds:
- nitric oxide (MNXM1107902; chebi:16480), NO, charge 0, SMILES [N]=O
- e(-) (MNXM861; chebi:10545)
- nitrous oxide (MNXM738430; chebi:17045), N2O, charge 0, SMILES N#[N+][O-]
- H2O (WATER; mnx:WATER), H2O, charge 0, SMILES [H]O[H]

The same reaction in each source database:
- Rhea 10988: nitrous oxide + H2O = 2 e(-) + 2 nitric oxide + 2 H(+)
- ModelSEED rxn44201: 2 H+ + 2 NO + 2 e- = H2O + Nitrous oxide
